Category: Metallo-dependent hydrolases superfamily, Hydantoinase/dihydropyrimidinase
Organism: Homo sapiens
Source: UniProt family, family

Members (6):
CRMP1, DPYS, DPYSL2, DPYSL3, DPYSL4, DPYSL5